EMX1 (empty spiracles homeobox 1)
Homo sapiens, CollecTRI

Content: signed transcription factor to target gene interactions collected from curated and text-mined resources

Activated targets (1):
- NRP1 (neuropilin 1): SIGNOR; PMID 26534986

Targets with no sign in the literature, counted as activated by default (1):
- APC (APC regulator of Wnt signaling pathway): ExTRI; PMID 19149881
